Pathway figure: Schematic diagram of the nitric oxide signaling pathway in the penis for mediating the erection response
Paper: THE SCIENCE AND PRACTICE OF ERECTION PHYSIOLOGY: STORY OF A REVOLUTIONARY GASEOUS MOLECULE. ARTHUR L. BURNETT. Trans Am Clin Climatol Assoc. 2019;130:51-59. PMC6735973, Fig. 1
Text mining of the figure suggests these Homo sapiens genes: NOS2, NOS3, NOS1

Caption: Schematic diagram of the nitric oxide signaling pathway in the penis for mediating the erection response. The diagram shows the molecular basis for erection physiology that may transition between flaccidity (erectile tissue contraction) and erection (erectile tissue relaxation) depending upon the extent of sexual stimulation. Nitric oxide is generated constitutively from L-arginine by catalysis of neuronal nitric oxide synthase (NOS) and endothelial NOS localized to neurons and endothelial cells, respectively. After its release from generator cells in the penis, nitric oxide diffuses locally to corporal smooth muscle cells whereby it activates guanylate cyclase to convert 5′-guanosine triphosphate (GTP) to 3′, 5′-cyclic guanosine monophosphate (cGMP). This cyclic nucleotide then exerts downstream effects resulting in penile erection. Phosphodiesterase type 5 (PDE5) degrades cGMP to its inactive form, 5′-GMP, which is subsequently reformed into GTP. A PDE5 inhibitor blocks PDE5 activity, thereby potentiating effector actions of cGMP.
